Tmem173: innate immunity interactions
Curated in InnateDB. Organism: Mus musculus.

- Complex of 3 interactors (physical association). anti bait coimmunoprecipitation, fibroblast, embryo, PMID 22000020
- Complex of 4 interactors (physical association). anti bait coimmunoprecipitation, fibroblast, embryonic fibroblast cell line, PMID 27631700
- IFI16 interacts with Tmem173 (physical association). anti tag coimmunoprecipitation, monocyte, peripheral blood, PMID 20890285; pull down, monocyte, peripheral blood, PMID 20890285
- Stat4 interacts with Tmem173 (transcriptional regulation; Tmem173 dna). chromatin immunoprecipitation array, CD4-positive helper T cell, PMID 19710469
- Ticam1 interacts with Tmem173 (physical association). pull down, epithelial cell, embryonic kidney cell line, PMID 27631700
- Tmem173 interacts with Elf4 (physical association). coimmunoprecipitation, fibroblast, PMID 24185615
- Tmem173 interacts with Eya4 (physical association). anti tag coimmunoprecipitation, kidney cell line, PMID 19561593
- Tmem173 interacts with Tbk1 (physical association). anti bait coimmunoprecipitation, fibroblast, embryonic fibroblast, PMID 23028052; anti bait coimmunoprecipitation, PMID 23142775